A compound

## Properties
- Formula: C20H30O3
- Exact mass: 318.2195
- Mol weight: 318.45

## Reactions
- 5(S)-HETE + NADP+ <=> this compound + NADPH + H+ (R13040, EC 1.1.1.-)

## Pathways
- Arachidonic acid metabolism (map00590)
- Metabolic pathways (map01100)

## Classification
- Lipids > FA  Fatty acyls > FA03 Eicosanoids > FA0306 Hydroxy/hydroperoxyeicosatetraenoic acids

The compound described above: 5-OxoETE
KEGG compound C14732
Also called: (6E,8Z,11Z,14Z)-5-Oxoicosa-6,8,11,14-tetraenoic acid; 5-Oxoeicosatetraenoic acid; 5-Oxoicosatetraenoic acid

## Cross-references
- PubChem: 17395731
- ChEBI: 52449
- LIPIDMAPS: LMFA03060011
- J-GLOBAL: J661.539B
